Pathway: menaquinone biosynthesis
Organism: Neisseria meningitidis serogroup C / serotype 2a (strain ATCC 700532 / DSM 15464 / FAM18)

Class: Quinol/quinone metabolism

Sub-pathway: menaquinol from 1,4-dihydroxy-2-naphthoate
Step 2 of 2: Ubiquinone/menaquinone biosynthesis C-methyltransferase UbiE, gene ubiE (NMC0697), UniProt A1KT06, EC 2.1.1.163, 2.1.1.201
  a 2-demethylmenaquinol + S-adenosyl-L-methionine = a menaquinol + S-adenosyl-L-homocysteine + H(+) [RHEA:42640]
  a 2-methoxy-6-(all-trans-polyprenyl)benzene-1,4-diol + S-adenosyl-L-methionine = a 5-methoxy-2-methyl-3-(all-trans-polyprenyl)benzene-1,4-diol + S-adenosyl-L-homocysteine + H(+) [RHEA:28286]
  Evidence for the pathway: by sequence model
